MNXR142997: Exchange reaction for glycylphenylalaine

Reaction: glycyl-DL-phenylalanine [side 1] = glycyl-DL-phenylalanine [side 2]
Mass and charge balanced. Transport between compartments.
Compounds:
- glycyl-DL-phenylalanine (MNXM739788; chebi:137014), C11H14N2O3, charge 0, SMILES NCC(=O)NC(CC1=CC=CC=C1)C(=O)O

The same reaction in each source database:
- BiGG EX_glyphe_e (Exchange reaction for glycylphenylalaine): Glycylphenylalanine [model boundary] = Glycylphenylalanine [extracellular]
- BiGG GLYPHEtex (L GlyPhe transport via diffusion extracellular to periplasm): Glycylphenylalanine [periplasm] = Glycylphenylalanine [extracellular]
- VMH GLYPHEtex: Glycylphenylalanine [extracellular] => Glycylphenylalanine [periplasm]
